iYS1720: tRNA Charging
Organism: Salmonella pan-reactome
22 reactions and 23 genes.

1. Glutaminyl-tRNA synthetase, EC 6.1.1.18
   ATP + L-Glutamine + TRNA(Gln) => AMP + L-Glutaminyl-tRNA(Gln) + Diphosphate  (cytosol)
   Genes: GlnS [STM0686]

2. Glycyl-tRNA synthetase, EC 6.1.1.14
   ATP + Glycine + TRNA(Gly) => AMP + Glycyl-tRNA(Gly) + Diphosphate  (cytosol)
   Genes: GlyS [STM3655] and GlyQ [STM3656]

3. Histidyl-tRNA synthetase, EC 6.1.1.21
   ATP + L-Histidine + TRNA(His) => AMP + L-Histidyl-tRNA(His) + Diphosphate  (cytosol)
   Genes: HisS [STM2522]

4. Isoleucyl-tRNA synthetase, EC 6.1.1.5
   ATP + L-Isoleucine + TRNA(Ile) => AMP + L-Isoleucyl-tRNA(Ile) + Diphosphate  (cytosol)
   Genes: IleS [STM0046]

5. Leucyl-tRNA synthetase, EC 6.1.1.4
   ATP + L-Leucine + TRNA(Leu) => AMP + L-Leucyl-tRNA(Leu) + Diphosphate  (cytosol)
   Genes: LeuS [STM0648]

6. Lysyl-tRNA synthetase, EC 6.1.1.6
   ATP + L-Lysine + TRNA(Lys) => AMP + L-Lysine-tRNA (Lys) + Diphosphate  (cytosol)
   Genes: LysS [STM3040]

7. Methionyl-tRNA synthetase, EC 6.1.1.10
   ATP + L-Methionine + TRNA(Met) => AMP + L-Methionyl-tRNA (Met) + Diphosphate  (cytosol)
   Genes: MetG [STM2155]

8. Methionyl-tRNA formyltransferase, EC 2.1.2.9
   10-Formyltetrahydrofolate + L-Methionyl-tRNA (Met) => N-Formylmethionyl-tRNA + H+ + 5,6,7,8-Tetrahydrofolate  (cytosol)
   Genes: Fmt [STM3407]

9. Phenylalanyl-tRNA synthetase, EC 6.1.1.20
   ATP + L-Phenylalanine + TRNA(Phe) => AMP + L-Phenylalanyl-tRNA(Phe) + Diphosphate  (cytosol)
   Genes: PheT [STM1338] and PheS [STM1337]

10. Prolyl-tRNA synthetase, EC 6.1.1.15
   ATP + L-Proline + TRNA(Pro) => AMP + Diphosphate + L-Prolyl-tRNA(Pro)  (cytosol)
   Genes: ProS [STM0242]

11. Seryl-tRNA synthetase, EC 6.1.1.11
   ATP + L-Serine + TRNA(Ser) => AMP + Diphosphate + L-Seryl-tRNA(Ser)  (cytosol)
   Genes: SerS [STM0963]

12. Seryl-tRNA synthetase (selenocystein), EC 6.1.1.11
   ATP + L-Serine + TRNA(SeCys) => AMP + Diphosphate + L-Seryl-tRNA(Sec)  (cytosol)
   Genes: SerS [STM0963]

13. Selenocysteine synthase, EC 2.9.1.1
   Selenophosphate + L-Seryl-tRNA(Sec) => H+ + Phosphate + L-Selenocysteinyl-tRNA(Sec)  (cytosol)
   Genes: SelA [STM3683]

14. Valyl-tRNA synthetase, EC 6.1.1.9
   ATP + TRNA(Val) + L-Valine => AMP + Diphosphate + L-Valyl-tRNA(Val)  (cytosol)
   Genes: ValS [STM4475]

15. Threonyl-tRNA synthetase, EC 6.1.1.3
   ATP + L-Threonine + TRNA(Thr) => AMP + Diphosphate + L-Threonyl-tRNA(Thr)  (cytosol)
   Genes: ThrS [STM1333]

16. Tryptophanyl-tRNA synthetase, EC 6.1.1.2
   ATP + TRNA(Trp) + L-Tryptophan => AMP + Diphosphate + L-Tryptophanyl-tRNA(Trp)  (cytosol)
   Genes: TrpS [STM3481]

17. Tyrosyl-tRNA synthetase, EC 6.1.1.1
   ATP + TRNA(Tyr) + L-Tyrosine => AMP + Diphosphate + L-Tyrosyl-tRNA(Tyr)  (cytosol)
   Genes: TyrS [STM1449]

18. Alanyl-tRNA synthetase, EC 6.1.1.7
   L-Alanine + ATP + TRNA(Ala) => L-Alanyl-tRNA(Ala) + AMP + Diphosphate  (cytosol)
   Genes: AlaS [STM2827]

19. Arginyl-tRNA synthetase, EC 6.1.1.19
   L-Arginine + ATP + TRNA(Arg) => AMP + L-Arginyl-tRNA(Arg) + Diphosphate  (cytosol)
   Genes: ArgS [STM1909]

20. Asparaginyl tRNA synthetase, EC 6.1.1.22
   L-Asparagine + ATP + TRNA Asn => AMP + L-Asparaginyl-tRNA(Asn) + H+ + Diphosphate  (cytosol)
   Genes: AsnS [STM1000]

21. Aspartyl-tRNA synthetase, EC 6.1.1.12, 6.1.1.23
   L-Aspartate + ATP + TRNA(Asp) => AMP + L-Aspartyl-tRNA(Asp) + Diphosphate  (cytosol)
   Genes: AspS [STM1901]

22. Cysteinyl-tRNA synthetase, EC 6.1.1.16, 6.1.1.15
   ATP + L-Cysteine + TRNA(Cys) => AMP + L-Cysteinyl-tRNA(Cys) + Diphosphate  (cytosol)
   Genes: CysS [STM0537]